Pathway figure: Gene Expression Analysis in the Thalamus and Cerebrum of Horses Experimentally Infected with West Nile Virus
Paper: Gene Expression Analysis in the Thalamus and Cerebrum of Horses Experimentally Infected with West Nile Virus. Melissa A. Bourgeois, et al. PLoS One. 2011;6(10):e24371. PMC3186766, F2

Caption: (A) The diagrams represents signaling in the synaptic cleft (square = pre-synaptic neuron, oval = post-synaptic neuron, circle = glial cell). Green represents downregulation of pertinent receptors, red represents upregulation of pertinent receptors. WNV induces downregulation of glutamate receptors on the post-synaptic cleft as well as glutamate uptake receptors on glial cells. (B) Dopamine receptor signaling pathway. The graphic shown is for the exposure analysis, but was similar in all analyses. Green represents down-regulation of transcripts, red represents upregulation. Dopamine receptors (DRD5) and downstream signaling pathways as well as enzymes that create dopamine (TH) were downregulated, while MAO (enzyme that degrades dopamine) was upregulated. This network was generated through the use of IPA (Ingenuity Systems, www.ingenuity.com).
